Hypothesis pathway of HaADH5 regulates CYP6B6 expression to control growth and development in Helicoverpa armigera after 2‐tridecanone (2‐TD) treatment
Alcohol dehydrogenase 5 of Helicoverpa armigera interacts with the CYP6B6 promoter in response to 2‐tridecanone. Jie Zhao, et al. Insect Sci. 2020 Oct;27(5):1053-1066. PMC7496390, F7

The hypothesis pathway of HaADH5 regulates CYP6B6 expression to control growth and development in Helicoverpa armigera after 2‐tridecanone (2‐TD) treatment. The red font and box display the content of compound or protein was increased in the processes. 1: Semicarbazide‐sentivite amine oxidase; 2: myeloperoxidase; 3: alcohol dehydrogenase 1 (ADH1) and catalase; 4: protein and nucleic acid demethylases; 5: spontaneous reaction.
